Pathways leading to chemotherapy-induced cell death and resistance
Progress in Personalizing Chemotherapy for Bladder Cancer. James S. Chang, et al. Adv Urol. 2012;2012:364919. PMC3287014, F1

Pathways leading to chemotherapy-induced cell death and resistance. The major steps are shown in the sequential order. DNA damage is the critical step in this response pathway. Cells with low chemotherapy-induced DNA damage will survive chemotherapy and are chemoresistant. We propose that chemoresistance can possibly be identified by measuring chemotherapy-induced DNA damage and that some of the underlying resistance mechanisms can potentially be elucidated by measuring the other major steps such as metabolism, cell uptake/efflux, and DNA repair. The underlined steps can be determined with AMS.
